Pathway figure: Pathogenesis of RON receptor tyrosine kinase in cancer cells: activation mechanism, functional crosstalk, and signaling addiction
Paper: Pathogenesis of RON receptor tyrosine kinase in cancer cells: activation mechanism, functional crosstalk, and signaling addiction. Ming-Hai Wang, et al. J Biomed Res. 2013 Sep;27(5):345-356. PMC3783819, F2
Automatic matches of the figure's words to Homo sapiens gene names (unchecked): GRB2, MTOR, SAMD9L, MITF, JUN, FOS, SRF, ELK1

Caption: Activation of RON is mediated by MSP binding, overexpression, splicing/truncation, and point mutations. Upon activation, the C-terminal docking site recruits cytoplasmic molecules son of sevenless (SOS) and growth factor receptor-bound protein (GRB2) to initiate two classical signaling pathways, Ras-MAPK and PI-3K-AKT. The RAS-MAPK pathway regulates RON-mediated cell growth, survival, and invasiveness. Activated Erk1/2 also stimulates p90 ribosomal S6 kinase (RSK)-2 to regulate gene transcription and cytoskeleton reorganization to cause EMT. The PI-3K-AKT pathway regulates RON-mediated cell shape change, migration and matrix invasion. It also stimulates mTOR signaling to promote HIF-1α activation for gene transcription. AKT also stimulates 14-3-3 phosphorylation, which regulates α6β4 integrin for cell motility. CM, cell membrane; ELK-1, ETS domain-containing protein-1; Erk, extracellular signal-regulated kinase; MITF, microphthalmia-associated transcription factor; mTOR, mammalian target of rapamycin; NM nuclear membrane, SRF, specific response factors.
